Target: ZNF662
Organism: Homo sapiens
Identifier: Q6ZS27
Protein name: Zinc finger protein 662

Regulation collected from pathway and interaction resources:
1. E2F4 (Transcription factor E2F4) regulates transcription of ZNF662 [HTRIdb; PMID 17531812]

Intercellular roles and location: intracellular